Text mining of the figure suggests these Homo sapiens genes: PTEN, STK11, PRKAG2, TSC2, TSC1, RHEB, MTOR, VHL, EIF4E

Caption: Schematic showing the functional relationship between the mTOR signaling pathway and several genetic diseases, some of them characterized by the development of vascular tumors. In a similar manner, vGPCR, the KSHV gene hypothesized to be responsible for KS development, appears to trigger Kaposi’s sarcomagenesis by dysregulating this signaling pathway.
Paper: The Kaposi’s Sarcoma-Associated Herpesvirus G Protein Coupled Receptor: Lessons on Dysregulated Angiogenesis from a Viral Oncogene. Bruno C. Jham, et al. J Cell Biochem. ;110(1):1-9. PMC3733450, F2
Pathway figure: Kaposi’s Sarcoma-Associated Herpesvirus G Protein Coupled Receptor: Lessons on Dysregulated Angiogenesis from a Viral Oncogene
